A drug group

## Class
* Anti-inflammatory
* DG01504  Nonsteroidal anti-inflammatory drug (NSAID)
* DG01906  Anti-inflammatory drug, acetic acid derivatives

The drug group described above: Anti-inflammatory drug, phenylacetic acid derivative
KEGG drug group DG01898

## Members
* Diclofenac
* D07816  Diclofenac (USAN/INN)
* D00903  Diclofenac potassium (USP)  <US>
* D00904  Diclofenac sodium (JP19/USP)  <JP/US>
* D07817  Diclofenac diethylamine
* D07818  Diclofenac epolamine  <US>
* D07819  Diclofenac calcium
* D01252  Alclofenac (JAN/USP/INN)
* D01545  Aceclofenac (JAN/INN)
* D01344  Fenbufen (JP19/USAN/INN)
* Felbinac
* D01675  Felbinac (JP19/USAN/INN)  <JP>
* D01841  Felbinac ethyl (JAN)
* Bromfenac
* D07541  Bromfenac (INN)
* D03163  Bromfenac sodium (USAN); Bromfenac sodium hydrate (JP19)  <JP/US>
* Amfenac
* D07443  Amfenac (INN)
* D01788  Amfenac sodium (USAN); Amfenac sodium hydrate (JAN)
* D01189  Metiazinic acid (JAN/INN)
* D01963  Ibufenac (JAN/USAN/INN)
* D04142  Fenclofenac (USAN/INN)
* D06143  Tifurac sodium (USAN)
